Regulon: MurR regulon
Species: Citrobacter koseri ATCC BAA-895
Database: RegPrecise 3
Biological process: N-acetylmuramate utilization
Effector: N-acetylmuramate-6-phosphate
Regulator family: RpiR
Regulator locus tag: CKO_00363
Regulog: MurR - Enterobacteriales
Regulator type: Transcription factor
Regulation mode: repressor (activator)
Size: 3 genes in 2 operons
Method: comparative genomics reconstruction; positions are relative to the first gene's start codon

Regulated operons:
Operon CKO_00362-CKO_00361
  Site: GGAATATATGATTCC at -65 (score 5.6)
  CKO_00362: outer membrane protein
  CKO_00361: hypothetical protein
Operon murR
  Sites: GGAATCATATATTCC at -151 (score 5.6); GGAATTAATGATTCC at -38 (score 5.6)
  murR (CKO_00363): Transcriptional regulator, RpiR family
